Pathway: coenzyme F0 biosynthesis
Organism: Streptomyces avermitilis (strain ATCC 31267 / DSM 46492 / JCM 5070 / NBRC 14893 / NCIMB 12804 / NRRL 8165 / MA-4680)

Class: Cofactor biosynthesis

Member: FO synthase, gene fbiC (SAV_3794), UniProt Q82GV2, EC 4.3.1.32, 2.5.1.147
  5-amino-6-(D-ribitylamino)uracil + L-tyrosine + S-adenosyl-L-methionine = 5-amino-5-(4-hydroxybenzyl)-6-(D-ribitylimino)-5,6-dihydrouracil + 2-iminoacetate + 5'-deoxyadenosine + L-methionine + H(+) [RHEA:55200]
  5-amino-5-(4-hydroxybenzyl)-6-(D-ribitylimino)-5,6-dihydrouracil + S-adenosyl-L-methionine = 7,8-didemethyl-8-hydroxy-5-deazariboflavin + 5'-deoxyadenosine + L-methionine + NH4(+) + H(+) [RHEA:55204]
  Cofactors: [4Fe-4S] cluster
